L-threonine biosynthesis in Phenylobacterium zucineum (strain HLK1)

Class: Amino-acid biosynthesis

Sub-pathway: L-threonine from L-aspartate
Step 4 of 5: Homoserine kinase, gene thrB (PHZ_c2890), UniProt B4R8T4, EC 2.7.1.39
  L-homoserine + ATP = O-phospho-L-homoserine + ADP + H(+) [RHEA:13985]
  Evidence for the pathway: by sequence model
